Relations of Homo sapiens SMIM1 in Comparative Toxicogenomics Database, through Pathway Commons
Gene-to-gene relations here were derived automatically, often by joining two papers through a shared chemical. They need not mean that one gene acts on the other.

SMIM1 catalyses a step that precedes the step catalysed by ARF1 [PMID 21034850, 23720494]; ATP7A [PMID 16397091, 17975309, 18779302, 18779306, 19205902, 21034850 and 1 more]; ATP7B [PMID 17975309, 18779302, 21242307, 23720494]; CLU [PMID 21242307, 23720494]; GLRX [PMID 23720494, 24816595]; ITGAV [PMID 23720494, 25594011]; NGB [PMID 19154338, 23720494]; PSEN1 [PMID 21239495, 23720494]; SLC11A2 [PMID 23720494, 26067577]; SLC31A1 [PMID 11391004, 12177073, 12501239, 12872841, 14976198, 15634647 and 23 more]; SLC31A2 [PMID 17944601, 23720494]; STX5 [PMID 21188142, 23720494].
SMIM1 changes the state of A1BG [PMID 23720494, 23896426]; A2M [PMID 23720494, 23896426]; ACTG1 [PMID 15359738, 23720494]; ACY1 [PMID 15359738, 23720494]; ADRB2 [PMID 16567806, 23720494]; AFM [PMID 23720494, 23896426]; AGT [PMID 23720494, 23896426]; AHSG [PMID 23720494, 23896426]; AKR1A1 [PMID 15359738, 23720494]; ALB [PMID 11396981, 12434198, 14534351, 15359738, 17274600, 18393300 and 3 more]; ALDH1A1 [PMID 15359738, 23720494]; ANXA1 [PMID 14534351, 23720494]; ANXA4 [PMID 14534351, 15359738, 23720494]; ANXA5 [PMID 15359738, 23720494]; AOC1 [PMID 12072962, 23720494]; APCS [PMID 23720494, 23896426]; APLP1 [PMID 23720494, 24855651]; APLP2 [PMID 11784781, 17396163, 23720494, 24855651]; APOA1 [PMID 23720494, 23896426]; APOA2 [PMID 23720494, 23896426]; APOA4 [PMID 23720494, 23896426]; APOB [PMID 23720494, 23896426]; APOC2 [PMID 23720494, 23896426]; APOC3 [PMID 23720494, 23896426]; APOD [PMID 23720494, 23896426].
SMIM1 changes the state of APOE [PMID 23720494, 23896426]; APOH [PMID 23720494, 23896426]; APP [PMID 7913895, 11784781, 12192006, 12572668, 15699049, 16325427 and 19 more]; ATOX1 [PMID 16571664, 16873374, 22574136, 23720494, 24056613, 24469739 and 2 more]; ATP7A [PMID 10841766, 16873374, 22577880, 23720494]; ATP7B [PMID 16571664, 16632204, 16939419, 20032459, 20799727, 21084060 and 2 more]; AZGP1 [PMID 23720494, 23896426]; B2M [PMID 16513784, 17254602, 23720494]; BDNF [PMID 23135810, 23720494]; BID [PMID 21750178, 23720494]; C1QC [PMID 23720494, 23896426]; C1S [PMID 23720494, 23896426]; C3 [PMID 23720494, 23896426]; C4B [PMID 23720494, 23896426]; C4BPA [PMID 23720494, 23896426]; C5 [PMID 23720494, 23896426]; C6 [PMID 23720494, 23896426]; C8B [PMID 23720494, 23896426]; C9 [PMID 23720494, 23896426]; CALR [PMID 15359738, 23720494]; CASP3 [PMID 23720494, 23793354, 29115570]; CASP9 [PMID 23720494, 29115570]; CCL5 [PMID 21963154, 23720494]; CCS [PMID 15736924, 21722094, 23720494, 25673218]; CFB [PMID 23720494, 23896426].
SMIM1 changes the state of CFH [PMID 23720494, 23896426]; CFI [PMID 23720494, 23896426]; CFL1 [PMID 15359738, 23720494]; CLEC3B [PMID 23720494, 23896426]; CLIC1 [PMID 15359738, 23720494]; CLU [PMID 23720494, 23896426]; CP [PMID 16842975, 17242517, 23720494, 23896426]; CXCL8 [PMID 22981796, 23720494]; CYB5R3 [PMID 15359738, 23720494]; DDT [PMID 14534351, 23720494]; EEF1A1 [PMID 14534351, 23720494]; EIF4A1 [PMID 15359738, 23720494]; EIF6 [PMID 14534351, 23720494]; ENO1 [PMID 15359738, 23720494]; F2 [PMID 23720494, 23896426]; F8 [PMID 11513607, 23720494]; FGF1 [PMID 16262243, 23720494]; FN1 [PMID 23720494, 23896426]; GAPDH [PMID 14534351, 15359738, 23720494]; GC [PMID 23720494, 23896426]; GLRA1 [PMID 16842826, 23720494]; GLRX [PMID 23720494, 24522867]; GOT1 [PMID 15359738, 23720494]; GPI [PMID 15359738, 23720494]; GSN [PMID 23720494, 23896426].
SMIM1 changes the state of GSR [PMID 15359738, 23720494]; GSS [PMID 15359738, 23720494]; H1-5 [PMID 14534351, 23720494]; HBA1 [PMID 23720494, 23896426]; HBA2 [PMID 23720494, 23896426]; HBB [PMID 23720494, 23896426]; HDGF [PMID 14534351, 15359738, 23720494]; HEPHL1 [PMID 20685892, 23720494]; HNRNPA2B1 [PMID 15359738, 23720494]; HNRNPH1 [PMID 15359738, 23720494]; HNRNPH3 [PMID 15359738, 23720494]; HNRNPK [PMID 15359738, 23720494]; HNRNPL [PMID 15359738, 23720494]; HP [PMID 23720494, 23896426]; HPR [PMID 23720494, 23896426]; HPX [PMID 23720494, 23896426]; HRAS [PMID 10334203, 11275476, 23720494]; HRG [PMID 23720494, 23896426]; HSP90AA1 [PMID 15359738, 23720494]; HSP90B1 [PMID 14534351, 23720494]; HSPA5 [PMID 14534351, 15359738, 23720494]; HSPA8 [PMID 14534351, 15359738, 23720494]; HSPD1 [PMID 14534351, 15359738, 23720494]; HTT [PMID 17396163, 23720494]; IAPP [PMID 23720494, 23793354].
SMIM1 changes the state of IDH3A [PMID 15359738, 23720494]; IGFALS [PMID 23720494, 23896426]; IGH [PMID 23720494, 23896426]; IGHG1 [PMID 23720494, 23896426]; IGHG4 [PMID 23720494, 23896426]; IGHM [PMID 23720494, 23896426]; IGKV3-20 [PMID 23720494, 23896426]; IGL [PMID 23720494, 23896426]; IGLV3-21 [PMID 23720494, 23896426]; IL1B [PMID 2107032, 23720494]; IL6 [PMID 2107032, 23285694, 23720494]; ITIH1 [PMID 23720494, 23896426]; ITIH2 [PMID 23720494, 23896426]; ITIH4 [PMID 23720494, 23896426]; KLRB1 [PMID 21429825, 23720494]; KNG1 [PMID 23720494, 23896426]; KRT1 [PMID 23720494, 23896426]; KRT10 [PMID 23720494, 23896426]; KRT2 [PMID 23720494, 23896426]; KRT8 [PMID 14534351, 23720494]; KRT9 [PMID 23720494, 23896426]; LATS1 [PMID 23720494, 35027733]; LATS2 [PMID 23720494, 35027733]; LDHA [PMID 15359738, 23720494]; LRG1 [PMID 23720494, 23896426].
SMIM1 changes the state of LUM [PMID 23720494, 23896426]; LYAR [PMID 15359738, 23720494]; MT3 [PMID 12072966, 12911326, 15461142, 15755312, 15782327, 17389590 and 2 more]; MTF1 [PMID 22057392, 23720494]; NEIL1 [PMID 20622253, 23720494]; NEIL2 [PMID 20622253, 23720494]; NME1 [PMID 14534351, 15359738, 23720494]; P4HB [PMID 14534351, 15359738, 23720494]; PARK7 [PMID 23720494, 23792957]; PARP1 [PMID 23033007, 23720494, 29115570]; PDIA3 [PMID 14534351, 15359738, 23720494]; PEBP1 [PMID 15359738, 23720494]; PFN1 [PMID 14534351, 23720494]; PGAM1 [PMID 15359738, 23720494]; PGK1 [PMID 15359738, 23720494]; PGLYRP2 [PMID 23720494, 23896426]; PKM [PMID 15359738, 23720494]; PLAT [PMID 11681624, 23720494]; PLG [PMID 23720494, 23896426]; PON1 [PMID 23720494, 23896426]; PPBP [PMID 23720494, 23896426]; PPIA [PMID 15359738, 23720494]; PRDX1 [PMID 14534351, 15359738, 23720494]; PRDX2 [PMID 15359738, 23720494]; PRDX6 [PMID 15359738, 23720494].
SMIM1 changes the state of PRL [PMID 6197504, 23720494, 32004626]; PRLR [PMID 6197504, 23720494]; PRNP [PMID 12482851, 12500977, 12572668, 12878182, 14519758, 14703517 and 20 more]; PSME1 [PMID 15359738, 23720494]; PTGES3 [PMID 15359738, 23720494]; PTK2 [PMID 16672322, 23720494, 25542178, 25562835]; RACK1 [PMID 15359738, 23720494]; RANBP1 [PMID 15359738, 23720494]; RPS2 [PMID 15359738, 23720494]; RPSA [PMID 15359738, 23720494]; S100A13 [PMID 16262243, 16766622, 23720494]; S100A2 [PMID 21924240, 23720494]; S100A4 [PMID 21924240, 23720494]; S100A8 [PMID 14534351, 23720494]; SCO1 [PMID 16735468, 17182746, 23720494]; SERPINA1 [PMID 23720494, 23896426]; SERPINA3 [PMID 23720494, 23896426]; SERPINA4 [PMID 23720494, 23896426]; SERPINA6 [PMID 23720494, 23896426]; SERPINA7 [PMID 23720494, 23896426]; SERPINC1 [PMID 23720494, 23896426]; SERPIND1 [PMID 23720494, 23896426]; SERPINE1 [PMID 11681624, 21280128, 23720494]; SERPINF1 [PMID 23720494, 23896426]; SERPINF2 [PMID 23720494, 23896426].
SMIM1 changes the state of SERPING1 [PMID 23720494, 23896426]; SF3A2 [PMID 15359738, 23720494]; SFPQ [PMID 15359738, 23720494]; SNCA [PMID 22355530, 23720494]; SOD1 [PMID 10889018, 11675877, 12127151, 12237469, 12514262, 15096637 and 5 more]; SRSF1 [PMID 15359738, 23720494]; STIP1 [PMID 15359738, 23720494]; SYT1 [PMID 16262243, 23720494]; TAC3 [PMID 23720494, 23875773]; TF [PMID 14534351, 15359738, 21429825, 21792595, 23720494, 23896426]; TKT [PMID 15359738, 23720494]; TNF [PMID 2107032, 23720494]; TP53 [PMID 10334203, 11275476, 16246896, 23720494]; TTR [PMID 17630783, 23720494, 23896426]; TUBB [PMID 15359738, 23720494]; UGDH [PMID 15359738, 23720494]; VIM [PMID 14534351, 23720494]; VTN [PMID 23720494, 23896426]; YWHAB [PMID 15359738, 23720494].
SMIM1 controls production of Copper [PMID 23720494].
SMIM1 is affected by CH-223191 [PMID 28655636]; FR900359 [PMID 37730182]; N(alpha)-methyl-L-tryptophan [PMID 31054353]; aflatoxin B1 [PMID 27153756]; all-trans-retinoic acid [PMID 23830798]; aristolochic acid A [PMID 33212167]; benzo[a]pyrene [PMID 27901495]; caffeine [PMID 35688186]; propanal [PMID 26079696]; sunitinib [PMID 31533062]; urethane [PMID 28818685]; valproic acid [PMID 29154799].